nfkbiaa (ZFIN:ZDB-GENE-040426-2227)
GO-CAM causal activity model. Organism: Danio rerio.

Annotated activities:
- nfkbiaa acts causally upstream of or within response to virus [direct assay: PMID 17371995]
- nfkbiaa acts causally upstream of or within regulation of hematopoietic progenitor cell differentiation [genetic interaction: PMID 25540193]
- nfkbiaa acts causally upstream of or within negative regulation of hematopoietic progenitor cell differentiation [mutant phenotype: PMID 25540193]